MNXR171182: reaction in the MetaNetX namespace

Reaction: S-adenosyl-L-homocysteine (MNXM1102167) + H(+) (MNXM1) + nectriapyrone (MNXM746781) = S-adenosyl-L-methionine (MNXM1363767) + desmethylnectriapyrone (MNXM746782)
Mass and charge balanced.

The same reaction in each source database:
- Rhea 58748: desmethylnectriapyrone + S-adenosyl-L-methionine = nectriapyrone + S-adenosyl-L-homocysteine + H(+)
